Cbl: innate immunity interactions
Curated in InnateDB. Organism: Mus musculus.

- Cbl interacts with EGFR (physical association). coimmunoprecipitation, fibroblast, embryonic fibroblast cell line, PMID 17372273; anti bait coimmunoprecipitation, PMID 7657591; affinity chromatography technology, PMID 19263517
- Cbl interacts with Grb2 (physical association). coimmunoprecipitation, fibroblast, embryonic fibroblast cell line, PMID 17372273; affinity chromatography technology, PMID 9174058; affinity chromatography technology, PMID 17372273; affinity chromatography technology, PMID 8635998; affinity chromatography technology, PMID 7657591; affinity chromatography technology, PMID 21703542; affinity chromatography technology, PMID 21725061
- Cbl interacts with Irf8 (physical association; Cbl dna). chromatin immunoprecipitation array, macrophage, ascites, PMID 21731497
- Complex of 4 interactors (physical association). anti tag coimmunoprecipitation, epithelial cell, embryonic kidney cell line, PMID 23374343
- Complex of 5 interactors (physical association; Vav1 dna). anti bait coimmunoprecipitation, macrophage, ascites, PMID 20439986